Tdrd7 (MGI:MGI:2140279)
GO-CAM causal activity model. Organism: Mus musculus.

Annotated activities:
- Tdrd7 acts causally upstream of or within germ cell development (results in development of spermatocyte) [PMID 17141210]
- Tdrd7 has protein binding; input Tdrd6; occurs in testis [PMID 17141210]
- Tdrd7 has protein binding; input Ddx4; occurs in testis [PMID 17141210]
- Tdrd7 has protein binding; input Tdrd1; occurs in testis [PMID 17141210]
- Tdrd7 has protein binding; input Mael; occurs in testis [PMID 16787967]
Other statements:
- Tdrd7 (located in P granule (part of germ line cell)) [PMID 17141210]
- Tdrd7 (part of ribonucleoprotein complex (part of testis)) [PMID 17141210]